Curated chemical-gene interactions, Comparative Toxicogenomics Database
Organism: Mus musculus

Interactions in context:
- the compound inhibits the reaction [titanium dioxide results in increased activity of CAT protein] (PMID 25129858)
- the compound inhibits the reaction [Lipopolysaccharides results in increased expression of IFNG mRNA] (PMID 16275627)
- the compound inhibits the reaction [Lipopolysaccharides results in increased expression of IL12A mRNA] (PMID 16275627)
- the compound inhibits the reaction [Lipopolysaccharides results in increased expression of IL12B mRNA] (PMID 16275627)
- the compound inhibits the reaction [Lipopolysaccharides results in increased expression of IL12RB1 mRNA] (PMID 16275627)
- the compound inhibits the reaction [Lipopolysaccharides results in increased expression of IL12RB2 mRNA] (PMID 16275627)
- the compound inhibits the reaction [Lipopolysaccharides results in increased activity of STAT3 protein] (PMID 16275627)
- the compound inhibits the reaction [Lipopolysaccharides results in increased activity of STAT4 protein] (PMID 16275627)
- the compound inhibits the reaction [titanium dioxide results in increased mutagenesis of TRP53 exon] (PMID 25129858)

Effects on cell and tissue processes:
- the compound inhibits the reaction [titanium dioxide results in increased catalase activity], in Liver (PMID 25129858)
- the compound inhibits the reaction [titanium dioxide results in increased glutathione peroxidase activity], in Liver (PMID 25129858)
- the compound inhibits the reaction [titanium dioxide results in increased superoxide dismutase activity], in Liver (PMID 25129858)

Compound: chlorophyllin (MeSH C007020)
